# Mboat1, membrane bound O-acyltransferase domain containing 1 (Rattus norvegicus)

Lipid-related gene in the LIPID MAPS Proteome Database (LMP013576). Gene ID 498741. UniProt F1LV18.

Synonyms: RGD1565521; RGD1565561;
Alternate names: lysophospholipid acyltransferase 1;
Map Location: 17p12
KEGG pathways: Glycerolipid metabolism; Glycerophospholipid metabolism; Metabolic pathways; Triacylglycerol biosynthesis
Reactome pathways: Acyl chain remodelling of PE; Acyl chain remodelling of PS; Glycerophospholipid biosynthesis; Metabolism; Metabolism of lipids and lipoproteins; Phospholipid metabolism
GO component: integral component of membrane (IEA)
Domains: Membrane bound O-acyl transferase, MBOAT